# (15S)-15-hydroxy-5,8,11-cis-13-trans-icosatetraenoate:NADP+ 15-oxidoreductase
KEGG reaction R04518

[Equation]
(15S)-15-Hydroxy-5,8,11-cis-13-trans-eicosatetraenoate + NADP+ <=> 15-OxoETE + NADPH + H+

[Compounds]
  NADPH (C00005, C21H30N7O17P3)
  NADP+ (C00006, C21H29N7O17P3)
  H+ (C00080, H)
  15-OxoETE (C04577, C20H30O3)
  (15S)-15-Hydroxy-5,8,11-cis-13-trans-eicosatetraenoate (C04742, C20H32O3)

[Substrate-product pairs]
  NADPH / NADP+ (RC00001)
  15-OxoETE / (15S)-15-Hydroxy-5,8,11-cis-13-trans-eicosatetraenoate (RC00241)

[Pathways]
  Arachidonic acid metabolism (map00590)
  Metabolic pathways (map01100)

[Enzymes]
  15-hydroxyicosatetraenoate dehydrogenase (EC 1.1.1.232)

[Cross-references]
  RHEA: 23267
